Pathway figure: Multiple Pathways of Draconis Resina Treating MIRI
Paper: Potential therapeutic mechanisms of Draconis Resina in cardiovascular diseases-a narrative review. Jing Wang, et al. Front Pharmacol. 2025;16(NA). PMC11922957, F3
Possible Homo sapiens genes, matched automatically to the figure's text: HMGB1, WNT2, GSDME, BAX, CTNNB1

Caption: The Multiple Pathways of Draconis Resina Treating MIRI. (DR: Draconis Resina; MIRI: Myocardial ischemia-reperfusion injury)
